MNXR182486: RXNQT-4201.c

Reaction: triacontane = triacontan-1-ol
Not balanced or not checked.
Compounds:
- triacontane (MNXM725800; chebi:31006), C30H62, charge 0, SMILES CCCCCCCCCCCCCCCCCCCCCCCCCCCCCC
- triacontan-1-ol (MNXM87692; chebi:28409), C30H62O, charge 0, SMILES CCCCCCCCCCCCCCCCCCCCCCCCCCCCCCO

The same reaction in each source database:
- ModelSEED rxn37838 (RXNQT-4201.c): n-triacontane = 1-Triacontanol
